MNXR119667: 25S rRNA (cytosine(2870)-C(5))-methyltransferase

Reaction: S-adenosyl-L-homocysteine (MNXM1102167) + a 5-methylcytosine2870 in 25S rRNA (MNXM148673) + H(+) (MNXM1) = S-adenosyl-L-methionine (MNXM1363767) + a cytosine2870 in 25S rRNA (MNXM149009)
Mass and charge balanced.
Compounds:
- S-adenosyl-L-homocysteine (MNXM1102167; chebi:57856), C14H20N6O5S, charge 0, SMILES NC1=NC=NC2=C1N=CN2[C@@H]1O[C@H](CSCC[C@H]([NH3+])C(=O)[O-])[C@@H](O)[C@H]1O
- a 5-methylcytosine2870 in 25S rRNA (MNXM148673; metacycM:5-methylcytosine2870-in-25S-rRNA), C10H13N3O11P2*2, charge -2, SMILES [*]OP(=O)([O-])OC[C@H]1O[C@@H](N2C=C(C)C(N)=NC2=O)[C@H](O)[C@@H]1OP(=O)([O-])O[*]
- H(+) (MNXM1; mnx:PROTON), H, charge 1, SMILES [H+]
- S-adenosyl-L-methionine (MNXM1363767; chebi:59789), C15H23N6O5S, charge 1, SMILES C[S+](CC[C@H]([NH3+])C(=O)[O-])C[C@H]1O[C@@H](N2C=NC3=C2N=CN=C3N)[C@H](O)[C@@H]1O
- a cytosine2870 in 25S rRNA (MNXM149009; metacycM:Cytosine2870-in-25S-rRNA), C9H11N3O11P2*2, charge -2, SMILES [*]OP(=O)([O-])OC[C@H]1O[C@@H](N2C=CC(N)=NC2=O)[C@H](O)[C@@H]1OP(=O)([O-])O[*]
EC numbers: 2.1.1.310 (25S rRNA (cytosine(2870)-C(5))-methyltransferase)

The same reaction in each source database:
- MetaCyc RXN-15843: S-adenosyl-L-methionine + a cytosine2870 in 25S rRNA => S-adenosyl-L-homocysteine + a 5-methylcytosine2870 in 25S rRNA + H+
